# vulvar cancer

Organism: Homo sapiens
Source: PhosphoSitePlus disease-associated sites

Proteins with increased modification (2):
- CDK1 (cyclin dependent kinase 1): Y15-p increased (vulvar squamous cell carcinoma;  advanced tumor behaviors and aggressive features; decreased patient survival); T161-p increased (vulvar squamous cell carcinoma;  advanced tumor behaviors and aggressive features; decreased patient survival); PMID 25849598
- CCNB1 (cyclin B1): S126-p increased (vulvar squamous cell carcinoma;  advanced tumor behaviors and aggressive features; decreased patient survival); PMID 25849598
